Pathway figure: In vivo production of fluorinated biopolymers in engineered E
Paper: Engineered fluorine metabolism and fluoropolymer production in living cells. Benjamin W. Thuronyi, et al. Angew Chem Int Ed Engl. ;56(44):13637-13640. PMC5818260, F1
Text mining of the figure suggests these Homo sapiens genes: LBR, ATP8A2, DECR1, ZNF79, PARP1

Caption: In vivo production of fluorinated biopolymers in engineered E. coli. (A) Pathway for the production of FHB and fluorinated PHA synthesis from fluoromalonate. (B) Plasmid design for the synthetic organofluorine pathways.
